Reaction: H(+) (MNXM1) + NAD(+) (MNXM8) + [Dinitrogen reductase] (MNXM91462) = nicotinamide (MNXM216) + ADP-D-ribosyl-[dinitrogen reductase] (MNXM737187)
Mass and charge balanced.
Compounds:
- H(+) (MNXM1; mnx:PROTON), H, charge 1, SMILES [H+]
- NAD(+) (MNXM8; chebi:57540), C21H26N7O14P2, charge -1, SMILES NC(=O)C1=CC=C[N+]([C@@H]2O[C@H](COP(=O)([O-])OP(=O)([O-])OC[C@H]3O[C@@H](N4C=NC5=C4N=CN=C5N)[C@H](O)[C@@H]3O)[C@@H](O)[C@H]2O)=C1
- [Dinitrogen reductase] (MNXM91462; keggC:C03315), C7H13N5O2*2, charge 0, SMILES [*]NC(=O)[C@H](CCCNC(=N)N)NC([*])=O
- nicotinamide (MNXM216; chebi:17154), C6H6N2O, charge 0, SMILES NC(=O)C1=CC=CN=C1
- ADP-D-ribosyl-[dinitrogen reductase] (MNXM737187; keggC:C01253), C22H34N10O15P2*2, charge 0, SMILES [*]NC(=O)[C@H](CCCNC(=N)N[C@H]1O[C@H](COP(=O)(O)OP(=O)(O)OC[C@H]2O[C@@H](N3C=NC4=C3N=CN=C4N)[C@H](O)[C@@H]2O)[C@@H](O)[C@H]1O)NC([*])=O

The same reaction in each source database:
- KEGG: NAD+ + [Dinitrogen reductase] <=> Nicotinamide + ADP-D-ribosyl-[dinitrogen reductase]

Names: NAD+:[dinitrogen reductase](ADP-D-ribosyl)transferase; NAD(+)--dinitrogen-reductase ADP-D-ribosyltransferase
EC numbers: 2.4.2.37 (NAD(+)--dinitrogen-reductase ADP-D-ribosyltransferase)
Source identifiers: KEGG R03447
MetaNetX MNXR148163
